peptide/bleomycin uptake transporter
KEGG ortholog K17938
Symbol: sbmA, bacA

[Functional classification]
  KEGG Orthology (KO) > Brite Hierarchies > Protein families: signaling and cellular processes > Transporters
  Transporters > Other transporters > Others

[Genes in model organisms]
  Escherichia coli K-12 MG1655: sbmA

[Cross-references]
  COG: COG1133
  TC: 9.A.18.1

[References]
  Salomon RA and Farias RN. The peptide antibiotic microcin 25 is imported through the TonB pathway and the SbmA protein. J Bacteriol 177:3323-5 (1995) PMID:7768835
  Ferguson GP et al. Similarity to peroxisomal-membrane protein family reveals that Sinorhizobium and Brucella BacA affect lipid-A fatty acids. Proc Natl Acad Sci U S A 101:5012-7 (2004) PMID:15044696
  Marlow VL et al. Essential role for the BacA protein in the uptake of a truncated eukaryotic peptide in Sinorhizobium meliloti. J Bacteriol 191:1519-27 (2009) PMID:19074376
